MNXR173790: NDP-glucose:3-phospho-D-glycerate 2-alpha-D-glucosyltransferase

Reaction: (2R)-2-O-(alpha-D-glucopyranosyl)-3-phospho-glycerate + NDP = (2R)-3-phosphoglycerate + an NDP-alpha-D-glucose
Not balanced or not checked.
Compounds:
- (2R)-2-O-(alpha-D-glucopyranosyl)-3-phospho-glycerate (MNXM1033; chebi:62600), C9H14O12P, charge -3, SMILES O=C([O-])[C@@H](COP(=O)([O-])[O-])O[C@H]1O[C@H](CO)[C@@H](O)[C@H](O)[C@H]1O
- NDP (MNXM735704; seedM:cpd00354), C5H9O10P2*, charge -2, SMILES [*][C@@H]1O[C@H](COP(=O)([O-])OP(=O)([O-])O)[C@@H](O)[C@H]1O
- (2R)-3-phosphoglycerate (MNXM727604; chebi:58272), C3H4O7P, charge -3, SMILES O=C([O-])[C@H](O)COP(=O)([O-])[O-]
- an NDP-alpha-D-glucose (MNXM741132; chebi:76533), C11H19O15P2*, charge -2, SMILES [*][C@@H]1O[C@H](COP(=O)([O-])OP(=O)([O-])O[C@H]2O[C@H](CO)[C@@H](O)[C@H](O)[C@H]2O)[C@@H](O)[C@H]1O
EC numbers: 2.4.1.266 (glucosyl-3-phosphoglycerate synthase)

The same reaction in each source database:
- ModelSEED rxn16506 (NDP-glucose:3-phospho-D-glycerate 2-alpha-D-glucosyltransferase; R09663): 3-Phosphoglycerate + NDP-glucose = NDP + 2-O-(alpha-D-Glucopyranosyl)-3-phospho-D-glycerate
